# hsa-miR-101*
Organism: Homo sapiens
Identifier: MIMAT0004513

Regulation collected from pathway and interaction resources:
1. EZH2 (Histone-lysine N-methyltransferase EZH2) represses transcription of hsa-miR-101* [TransmiR; PMID 24002871, 26718325]
2. ZEB1 (Zinc finger E-box-binding homeobox 1) represses transcription of hsa-miR-101* [TransmiR; PMID 28109909]